A KEGG ortholog group

## Pathways
* Protein export (map03060)
* Bacterial secretion system (map03070)

## Functional classification
* KEGG Orthology (KO) > Brite Hierarchies > Protein families: signaling and cellular processes > Secretion system
* Secretion system > Twin-arginine translocation (Tat) system > Twin-arginine translocation (Tat) pathway protein

This ortholog is sec-independent protein translocase protein TatA.
KEGG ortholog K03116
Symbol: tatA

## Genes in model organisms
* Arabidopsis thaliana (thale cress): AT5G28750
* Escherichia coli K-12 MG1655: tatA
* Bacillus subtilis subsp. subtilis 168: tatAD, tatAY, tatAC
* Mycobacterium tuberculosis H37Rv: tatA
* Pseudomonas aeruginosa PAO1: tatA
* Synechocystis sp. PCC 6803: slr1046, ssl2823

## Cross-references
* COG: COG1826
* TC: 2.A.64

## References
* Berks BC et al. The Tat protein export pathway. Mol Microbiol 35:260-74 (2000) doi:10.1046/j.1365-2958.2000.01719.x
* Ize B et al. In vivo dissection of the Tat translocation pathway in Escherichia coli. J Mol Biol 317:327-35 (2002) doi:10.1006/jmbi.2002.5431
